# Zinc finger protein 688 (gene ZNF688, UniProt A2VDY1, BMDBP01687)

Organism: Bos taurus
Type: enzyme
General function: Involved in nucleic acid binding

## Associated metabolites
trans-Aconitic acid; Zinc